IGBP1 (immunoglobulin (CD79A) binding protein 1)
Signalling relations curated in SPIKE. Organism: Homo sapiens.

- Interacts with: MID2 (IP) [PMID 16713569]; PHLDA3 (Y2H) [PMID 17145710]